ZNF480
Organism: Homo sapiens
Identifier: Q8WV37
Protein name: Zinc finger protein 480

Regulation collected from pathway and interaction resources:
EGR1 (Early growth response protein 1) regulates transcription of ZNF480 [HOCOMOCO, PAZAR, DoRothEA confidence C; PMID 20690147]

Intercellular roles and location: intracellular